Heldt2018 - Budding yeast size control by titration of nuclear sites (BioModels MODEL1803220002)

This model is decribed in the article:
Dilution and titration of cell-cycle regulators may control cell size in budding yeast
Frank S. Heldt, Reece Lunstone, John J. Tyson, Bela Novak
PLoS Comput Biol, October 2018, 14(10), e1006548, doi: 10.1371/journal.pcbi.1006548

Abstract:
The size of a cell sets the scale for all biochemical processes within it, thereby affecting cellular fitness and survival. Hence, cell size needs to be kept within certain limits and relatively constant over multiple generations. However, how cells measure their size and use this information to regulate growth and division remains controversial. Here, we present two mechanistic mathematical models of the budding yeast (S. cerevisiae) cell cycle to investigate competing hypotheses on size control: inhibitor dilution and titration of nuclear sites. Our results suggest that an inhibitor-dilution mechanism, in which cell growth dilutes the transcriptional inhibitor Whi5 against the constant activator Cln3, can facilitate size homeostasis. This is achieved by utilising a positive feedback loop to establish a fixed size threshold for the START transition, which efficiently couples cell growth to cell cycle progression. Yet, we show that inhibitor dilution cannot reproduce the size of mutants that alter the cell’s overall ploidy and WHI5 gene copy number. By contrast, size control through titration of Cln3 against a constant number of genomic binding sites for the transcription factor SBF recapitulates both size homeostasis and the size of these mutant strains. Moreover, this model produces an imperfect ‘sizer’ behaviour in G1 and a ‘timer’ in S/G2/M, which combine to yield an ‘adder’ over the whole cell cycle; an observation recently made in experiments. Hence, our model connects these phenomenological data with the molecular details of the cell cycle, providing a systems-level perspective of budding yeast size control.
Publication: Dilution and titration of cell-cycle regulators may control cell size in budding yeast | Frank Stefan Heldt, Reece Lunstone, Tyson JJ, Bela Novak | PLoS Comutational Biology , 10/ 2018 , Volume 14 , Issue 10 , pages: e1006548 , DOI: 10.1371/journal.pcbi.1006548 | Department of Biochemistry, University of Oxford, South Parks Road, Oxford OX1 3QU, United Kingdom | The size of a cell sets the scale for all biochemical processes within it, thereby affecting cellular fitness and survival. Hence, cell size needs to be kept within certain limits and relatively constant over multiple generations. However, how cells measure their size and use this information to regulate growth and division remains controversial. Here, we present two mechanistic mathematical models of the budding yeast (S. cerevisiae) cell cycle to investigate competing hypotheses on size control: inhibitor dilution and titration of nuclear sites. Our results suggest that an inhibitor-dilution mechanism, in which cell growth dilutes the transcriptional inhibitor Whi5 against the constant activator Cln3, can facilitate size homeostasis. This is achieved by utilising a positive feedback loop to establish a fixed size threshold for the START transition, which efficiently couples cell growth to cell cycle progression. Yet, we show that inhibitor dilution cannot reproduce the size of mutants that alter the cell’s overall ploidy and WHI5 gene copy number. By contrast, size control through titration of Cln3 against a constant number of genomic binding sites for the transcription factor SBF recapitulates both size homeostasis and the size of these mutant strains. Moreover, this model produces an imperfect ‘sizer’ behaviour in G1 and a ‘timer’ in S/G2/M, which combine to yield an ‘adder’ over the whole cell cycle; an observation recently made in experiments. Hence, our model connects these phenomenological data with the molecular details of the cell cycle, providing a systems-level perspective of budding yeast size control.

Format: SBML (L2V4)